# Collagen type VIII trimer variant 1
Organism: Homo sapiens
Complex Portal accession: CPX-1745
Also called: Type VIII collagen variant 1
Assembly: Heterotrimer.

Type VIII collagens are the major component of the basement membrane of the corneal endothelium (Descemet's membranes).

Properties: Triple-helices consisting of about 1000 amino acids per chain forming a coiled coil structure. Each polypeptide forms a left-handed helix in which every third residue, glycine, comes into the centre of the superhelix. This is a non-fibrillar collagen which forms hexagonal lattice sheets.

Gene Ontology: collagen type VIII trimer (GO:0005591); extracellular matrix structural constituent (GO:0005201); basement membrane assembly (GO:0070831)

Components:
- COL8A2 (Collagen alpha-2(VIII) chain, UniProt P25067), 1 copy
- COL8A1 (Collagen alpha-1(VIII) chain, UniProt P27658), 2 copies

Evidence: biological system reconstruction evidence based on inference from background scientific knowledge used in manual assertion (ECO:0005547)
References: PMID 1916105, PMID 17876790, PMID 29853175